Causal activity model. Organism: Mus musculus.

1. activity of Inhba [PMID 32274496]
   is causally upstream of or within steroid metabolic process [PMID 32274496]

2. activity of Inhba [PMID 32274496]
   is causally upstream of or within gene expression [PMID 32274496]

3. activity of Inhba [PMID 32274496]
   is causally upstream of or within Sertoli cell differentiation [PMID 32274496]

4. activity of Inhba [PMID 32274496]
   is causally upstream of or within male gonad development [PMID 32274496]

5. activity of Inhba [PMID 32274496]
   is causally upstream of or within testosterone biosynthetic process [PMID 32274496]

6. activity of Inhba [PMID 32274496]
   is causally upstream of or within androgen metabolic process [PMID 32274496]

7. activity of Inhba [PMID 32274496]
   is causally upstream of or within lipid metabolic process [PMID 32274496]

Gene products: Inhba

Model: Inhba mouse PMID:32274496